A compound

Properties:
Formula: C26H33NO2
Exact mass: 391.2511
Mol weight: 391.5457

Name of this compound: 17-[(Benzylamino)methyl]estra-1,3,5(10)-triene-3,17beta-diol
KEGG compound C15163

Cross-references:
PubChem: 17396160
ChEBI: 79681
NIKKAJI: J2.793.219C
